Organism: Bos taurus
Type: enzyme
General function: Involved in GTP binding
Specific function: Guanine nucleotide-binding protein (G protein) alpha subunit playing a prominent role in bitter and sweet taste transduction as well as in umami (monosodium glutamate, monopotassium glutamate, and inosine monophosphate) taste transduction.

## Associated metabolites
Guanine

Protein: Guanine nucleotide-binding protein G(t) subunit alpha-3 (gene GNAT3, UniProt P0C7Q4, BMDBP02184)